# Apoptosis-inducing factor, mitochondrion-associated, 3 (gene AIFM3, UniProt Q2KJ59, BMDBP02112)

Organism: Bos taurus
Type: enzyme
General function: Involved in FAD binding

## Associated metabolites
FAD